Type: synthetic organic

Targets:
Androgen receptor [AR] (antagonist, selective; pIC50 6.4; human; PMID 15828836)
CYP17A1 [CYP17A1] (inhibitor, inhibition, selective; pIC50 6.5; human; PMID 15828836)

Ligand: galeterone